L-lysine degradation III

Organisms with evidence: Candida maltosa L4, Candida tropicalis, Cyberlindnera saturnus, Neurospora crassa 15069, Neurospora crassa 33933, Rhizoctonia leguminicola, Saccharomyces cerevisiae, Yarrowia lipolytica
Source: MetaCyc
The source copy stores no step order; order and directions below are inferred from shared metabolites.

Reaction steps:
1. acetyl-CoA + L-lysine => N6-acetyl-L-lysine + coenzyme A + H+ (EC 2.3.1.306; LYSACET-RXN)
   enzyme: lysine N6-acetyltransferase, gene not recorded; inhibited by Mn2+, Mg2+, Sn2+, Co2+, Zn2+, Cu2+, Hg2+, Fe2+
   enzyme: lysine N6-acetyltransferase [Yarrowia lipolytica], encoded by LYC1 (YALI0E05533g); inhibited by 5-aminopentanoate
   enzyme: lysine N6-acetyltransferase, gene not recorded
2. N6-acetyl-L-lysine + 2-oxoglutarate <=> L-glutamate + 2-keto-6-acetamidocaproate (EC 2.6.1.-; ACETCAPR-RXN)
   enzyme: N6-acetyllysine aminotransferase, gene not recorded
   enzyme: N6-acetyllysine aminotransferase, gene not recorded (protein N6-acetyllysine aminotransferase subunit); cofactors: pyridoxal 5'-phosphate
3. H2O + 2-keto-6-acetamidocaproate + NAD+ => H+ + 5-acetamidovalerate + NADH + CO2 (EC 1.1.1.-; KETAMID-RXN)
   no enzyme is linked to this step in the database
4. 5-acetamidovalerate + H2O => 5-aminopentanoate + acetate (EC 3.5.1.-; AMVAL-RXN)
   no enzyme is linked to this step in the database
5. 5-aminopentanoate + 2-oxoglutarate <=> L-glutamate + glutarate semialdehyde (EC 2.6.1.48; VAGL-RXN)
   enzyme: 5-aminovalerate transaminase, gene not recorded
   enzyme: 5-aminovalerate aminotransferase [Pseudomonas aeruginosa], encoded by davT (PA0266); cofactors: pyridoxal 5'-phosphate
   enzyme: 5-aminovalerate transaminase [Escherichia coli], encoded by gabT (b2662); cofactors: pyridoxal 5'-phosphate; located in cytosol
   enzyme: 5-aminovalerate aminotransferase [Escherichia coli], encoded by puuE (b1302); cofactors: pyridoxal 5'-phosphate; located in cytosol
   enzyme: 5-aminovalerate transaminase [Pseudomonas putida], encoded by davT
6. glutarate semialdehyde + NADP+ + H2O => glutarate + NADPH + 2 H+ (EC 1.2.1.20; RXN-8182)
   enzyme: glutarate semialdehyde dehydrogenase, gene not recorded
   enzyme: glutarate-semialdehyde dehydrogenase [Escherichia coli], encoded by gabD (b2661), sad (b1525); located in cytosol
   enzyme: glutarate semialdehyde dehydrogenase [Pseudomonas aeruginosa], encoded by davD (PA0265)
   enzyme: glutarate-semialdehyde dehydrogenase [Pseudomonas putida], encoded by davD

Genes (7): LYC1, davT, gabT, puuE, gabD, sad, davD

Identifier: LYSDEGII-PWY
Pathway class: L-lysine Degradation
Part of: superpathway of L-lysine degradation
Expected taxonomic range: Fungi
References: PMID 8082161, 8257283, 15229592, 131119, 1682209, 14251331, 1285645, 10714900

Summary:
At least 9 pathways exist for the degradation of lysine in mammals, plants, bacteria and fungi. The initial products of lysine degradation in these pathways include: L-saccharopine in mammals and plants; β-L-lysine, 5-aminovaleramide, N6-hydroxylysine, cadaverine, and α-aminoadipate-δ-semialdehyde in bacteria; and α-aminoadipate-δ-semialdehyde, D-lysine, N6-acetyl-L-lysine, and 6-amino-2-oxocaproic acid in yeasts and fungi (reviewed in [PMID 10714900]). See MetaCyc pathways L-lysine degradation I to cadaverine, and L-lysine degradation XI (mammalian) via L-saccharopine.

In the fungal pathway shown here, lysine is degraded to glutarate via acetylation of the 6-amino group to the initial product N6-acetyl-L-lysine. This is followed by transamination, oxidative decarboxylation, deacetylation, transamination with loss of the second amino group, and oxidation to glutarate. Glutarate may be metabolized to other carboxylic acids (see below).

Evidence for this pathway was obtained for the fungus Rhizoctonia leguminicola [PMID 131119]. When variously radiolabeled lysine preparations were added to cell-free extracts of Rhizoctonia leguminicola, N6-acetyl-L-lysine was formed. Acetyl-CoA was required and acetyl-phosphate was not utilized. Another experiment using DL-{4,5-3H}lysine showed 5-acetamidovalerate as the major product. If radiolabeled N6-acetyl-L-lysine was used with added α-ketoglutarate, and pyridoxal phosphate, radiolabeled 2-keto-6-acetamidocaproate was produced. α-Ketoglutarate was preferred over pyruvate, and there was little or no dependence on pyridoxal phosphate. If thiamine pyrophosphate and NAD were added to a similar reaction, virtually all of the label was in 5-acetamidovalerate. If labeled 5-acetamidovalerate was used, labeled 5-aminovalerate (5-aminopentanoate) was identified. In addition, whole cell cultures of Rhizoctonia leguminicola incubated with labeled 5-acetamidovalerate accumulated radiolabeled glutarate. Whole cell cultures incubated with radiolabeled glutarate produced a mixture of tricarboxylic acid cycle acids and other carboxylic acids [PMID 131119].

Evidence for this pathway was also obtained in other yeasts and fungi [PMID 131119]. In whole cell cultures, formation of the initial product, N6-acetyl-L-lysine, was demonstrated in the fungus Neurospora crassa 33933, and the yeasts Saccharomyces cerevisiae and Cyberlindnera saturnus (previously known as Hansenula saturnus or Williopsis saturnus) ATCC 2579. In these experiments, whole cell cultures of Rhizoctonia leguminicola, N. crassa, S. cerevisiae and C. saturnus incubated with radiolabeled L-lysine all produced labeled N6-acetyl-L-lysine. Whole cell cultures of N. crassa 33933 and S. cerevisiae incubated with DL-[4,5-3H]lysine were shown to accumulate radiolabeled 5-acetamidovalerate. When N. crassa strains 33933 and 15069, and S. cerevisiae were incubated with DL-[2-14C]lysine, DL-[6-14C]lysine, or DL-[4,5-3H]lysine, radiolabeled 5-aminovalerate (5-aminopentanoate) was shown to accumulate. Species differences in the results, depending upon the radiolabel used, may be attributable to the presence of a racemase and a deacylase in Rhizoctonia leguminicola. These experiments provided evidence for a generalized pathway of lysine degradation in yeasts and fungi [PMID 131119].

Evidence for this acetylation pathway of lysine degradation has also been found in Yarrowia lipolytica (gene LYC1, the structural gene for lysine N6-acetyltransferase) [PMID 8082161, 15229592]; Candida maltosa (lysine N6 acetyltransferase characterization [Schmidt88a], and N6-acetyllysine aminotransferase characterization [PMID 1285645]); and Candida tropicalis (evidence for lysine N6 acetyltransferase, N6-acetyllysine aminotransferase, and 5-aminovalerate aminotransferase activities) [PMID 1682209]. Earlier evidence for the pathway in Hansenula saturnus has also been described [PMID 14251331]. The S. cerevisiae lysine N6-acetyltransferase has been purified and characterized [PMID 8257283].
